Ortholog: chromosome transmission fidelity protein 1
KEGG ortholog K11273
Symbol: DDX11, CHL1, CTF1
EC: 5.6.2.7

## Pathways
  Cell cycle (map04110)

## Diseases
  Warsaw breakage syndrome (H00914)

## Functional classification
  KEGG Orthology (KO) > Brite Hierarchies > Protein families: genetic information processing > Chromosome and associated proteins
  Enzymes > 5. Isomerases > 5.6  Isomerases altering macromolecular conformation > 5.6.2  Enzymes altering nucleic acid conformation > 5.6.2.7  DEAD-box RNA helicase
  Chromosome and associated proteins > Eukaryotic type > Sister chromatid cohesion proteins > Other sister chromatid cohesion factors

## Genes in model organisms
  Homo sapiens (human): DDX11
  Mus musculus (house mouse): Ddx11
  Drosophila melanogaster (fruit fly): CG11403
  Caenorhabditis elegans (nematode): chl-1
  Saccharomyces cerevisiae (budding yeast): CHL1
  Arabidopsis thaliana (thale cress): AT1G79890
  Rattus norvegicus (rat): Ddx11
  Danio rerio (zebrafish): ddx11
  Schizosaccharomyces pombe (fission yeast): chl1
  Oryza sativa japonica (Japanese rice): 9272109

## Cross-references
  GO: 0003724

## References
  Farina A et al. Studies with the human cohesin establishment factor, ChlR1. Association of ChlR1 with Ctf18-RFC and Fen1. J Biol Chem 283:20925-36 (2008) doi:10.1074/jbc.M802696200
  van der Lelij P et al. Warsaw breakage syndrome, a cohesinopathy associated with mutations in the XPD helicase family member DDX11/ChlR1. Am J Hum Genet 86:262-6 (2010) doi:10.1016/j.ajhg.2010.01.008
